tRNA-Containing-5MeAminoMe-2-ThioU (cpd28548) in ModelSEED biochemistry

formula C11H16N3O11P2R2S, charge -1; SMILES *OP(=O)([O-])OC[C@H]1O[C@@H](n2cc(C[NH2+]C)c(=O)[nH]c2=S)[C@H](O)[C@@H]1OP(=O)([O-])O*

Synonyms: a 5-[(methylamino)methyl]-2-thiouridine34 in tRNA; a 5-[(methylamino)methyl]-2-thiouridylate34 in tRNA; mnm5S2U

MetaCyc tRNA-Containing-5MeAminoMe-2-ThioU

Formed in:
- S-Adenosyl-L-methionine + tRNA-Holder <=> S-Adenosyl-homocysteine + tRNA-Containing-5MeAminoMe-2-ThioU (rxn17424, EC 2.1.1.61)
- S-Adenosyl-L-methionine + tRNA-containing-5-CarbMeAminome-2-ThioU <=> S-Adenosyl-homocysteine + tRNA-Containing-5MeAminoMe-2-ThioU (rxn26124, EC 2.1.1.61)
- S-Adenosyl-L-methionine + tRNA-Containing-5AminoMe-2-ThioUrdines <=> S-Adenosyl-homocysteine + H+ + tRNA-Containing-5MeAminoMe-2-ThioU (rxn43480, EC 2.1.1.61)
Consumed in:
- Selenophosphate + tRNA-Containing-5MeAminoMe-2-ThioU <=> Mnm5Se2U-containing-tRNAs + UNKNOWN (rxn26010)
- H+ + Selenophosphate + tRNA-Containing-5MeAminoMe-2-ThioU <=> phosphorothiolate + Mnm5Se2U-containing-tRNAs (rxn45095)
- H2O + H+ + Geranyldiphosphate + Selenophosphate + tRNA-Containing-5MeAminoMe-2-ThioU <=> Phosphate + PPi + Mnm5Se2U-containing-tRNAs + (2E)-thiogeraniol (rxn58752)
- Geranyldiphosphate + tRNA-Containing-5MeAminoMe-2-ThioU <=> PPi + a 5-methylaminomethyl-2-(S-geranyl)thiouridine34 in tRNA (rxn60231)